2-methyl-4-amino-5-hydroxymethylpyrimidine-diphosphate:4-methyl-5-(2-phosphoethyl)-thiazole 2-methyl-4-aminopyridine-5-methenyltransferase
KEGG reaction R03223

[Equation]
4-Amino-5-hydroxymethyl-2-methylpyrimidine diphosphate + 4-Methyl-5-(2-phosphooxyethyl)thiazole <=> Diphosphate + Thiamin monophosphate

[Compounds]
* Diphosphate (C00013, H4P2O7)
* Thiamin monophosphate (C01081, C12H18N4O4PS)
* 4-Methyl-5-(2-phosphooxyethyl)thiazole (C04327, C6H10NO4PS)
* 4-Amino-5-hydroxymethyl-2-methylpyrimidine diphosphate (C04752, C6H11N3O7P2)

[Substrate-product pairs]
* Thiamin monophosphate / 4-Methyl-5-(2-phosphooxyethyl)thiazole (RC00224)
* Thiamin monophosphate / 4-Amino-5-hydroxymethyl-2-methylpyrimidine diphosphate (RC03397)

[Pathways]
* Thiamine metabolism (map00730)
* Metabolic pathways (map01100)
* Biosynthesis of cofactors (map01240)

[Modules]
* Thiamine salvage pathway, HMP/HET => TMP (M00899)

[Enzymes]
* thiamine phosphate synthase (EC 2.5.1.3)

[Orthologs]
* thiamine-phosphate pyrophosphorylase (thiE, K00788): E. coli thiE
* hydroxymethylpyrimidine kinase / phosphomethylpyrimidine kinase / thiamine-phosphate diphosphorylase (thiDE, K14153): Arabidopsis TH1
* thiamine-phosphate diphosphorylase / hydroxyethylthiazole kinase (THI6, K14154): budding yeast THI6
* hydroxymethylpyrimidine kinase / phosphomethylpyrimidine kinase / thiamine-phosphate diphosphorylase (thiDN, K21219)
* thiamine-phosphate diphosphorylase (thiN, K21220)

[Cross-references]
* RHEA: 22331
